Pathway: 2-deoxy-D-ribose 1-phosphate degradation
Organism: Erwinia tasmaniensis (strain DSM 17950 / CFBP 7177 / CIP 109463 / NCPPB 4357 / Et1/99)

Class: Carbohydrate degradation

Sub-pathway: D-glyceraldehyde 3-phosphate and acetaldehyde from 2-deoxy-alpha-D-ribose 1-phosphate
Step 1 of 2: Phosphopentomutase, gene deoB (ETA_06680), UniProt B2VH52, EC 5.4.2.7
  2-deoxy-alpha-D-ribose 1-phosphate = 2-deoxy-D-ribose 5-phosphate [RHEA:27658]
  alpha-D-ribose 1-phosphate = D-ribose 5-phosphate [RHEA:18793]
  Cofactors: Mn(2+)
  Location: Cytoplasm
  Function: Isomerase that catalyzes the conversion of deoxy-ribose 1-phosphate (dRib-1-P) and ribose 1-phosphate (Rib-1-P) to deoxy-ribose 5-phosphate (dRib-5-P) and ribose 5-phosphate (Rib-5-P), respectively.
  Evidence for the pathway: by sequence model
Step 2 of 2: Deoxyribose-phosphate aldolase, gene deoC (ETA_06660), UniProt B2VH50, EC 4.1.2.4
  2-deoxy-D-ribose 5-phosphate = D-glyceraldehyde 3-phosphate + acetaldehyde [RHEA:12821]
  Location: Cytoplasm
  Evidence for the pathway: by sequence model
